Pathway figure: An example of a reaction in our model for hypothetical PathwayX, which contains hypothetical components Prt1 and Prt2
Paper: Robustness of Nutrient Signaling Is Maintained by Interconnectivity Between Signal Transduction Pathways. Niek Welkenhuysen, et al. Front Physiol. 2018;9:1964. PMC6348271, F1
Text mining of the figure suggests these Homo sapiens genes: DDR2, TCP1, EIF3B, SNTB2, CDC25C, RASGRF1, CDC25A, CDC25B, BATF3, CREB3L4, NUDT1, SP2, SPATA1, VPS4B, CYRIB, ATP8A2, ATP5PO, HIPK3, LGALS1, GLA, HK2, LIN7A, XYLT1, XYLT2

Caption: (A) An example of a reaction in our model for hypothetical PathwayX, which contains hypothetical components Prt1 and Prt2. Each component is designated a vector, which is a collection of the name and the different states a component can assume. Components Prt1 and Prt2 belong to the table for Pathway X. A reaction in the model only occurs when the conditions described in the if-statement are fulfilled. (B) Signal transmission route of “glucose” and “no glucose” conditions through the Rgt2/Snf3, Snf1, and cAMP-PKA pathway and its components. The graph displays the possible states of each component for the system without perturbations (WT-system). Blue lines display the connections between the components when glucose is available. Green lines display the connections between the components when glucose is not available. Round nodes are proteins, square nodes display metabolites, upper-case letters are promoters of genes (e.g., SUC2). An arrow at the end of the lines displays activation of a gene and a vertical stripe gene repression. The connected nodes are the possible states one component can assume.
